# vacuolar protein sorting-associated protein 52
KEGG ortholog K20298
Symbol: VPS52

## Functional classification
- KEGG Orthology (KO) > Brite Hierarchies > Protein families: genetic information processing > Membrane trafficking
- Membrane trafficking > Protein recycling > Others > EARP complex
- Membrane trafficking > Endosome - Golgi transport > Tethering complex > GARP complex

## Genes in model organisms
- Homo sapiens (human): VPS52
- Mus musculus (house mouse): Vps52
- Drosophila melanogaster (fruit fly): Vps52
- Caenorhabditis elegans (nematode): vps-52
- Saccharomyces cerevisiae (budding yeast): VPS52
- Arabidopsis thaliana (thale cress): POK, AT1G71300
- Rattus norvegicus (rat): Vps52
- Danio rerio (zebrafish): vps52
- Schizosaccharomyces pombe (fission yeast): vps52

## References
- Conibear E and Stevens TH. Vps52p, Vps53p, and Vps54p form a novel multisubunit complex required for protein sorting at the yeast late Golgi. Mol Biol Cell 11:305-23 (2000) doi:10.1091/mbc.11.1.305
